Biosynthetic pathway of tropane alkaloids
Targeted expression of Vitreoscilla hemoglobin improves the production of tropane alkaloids in Hyoscyamus niger hairy roots. Zhiying Guo, et al. Sci Rep. 2018;8:17969. PMC6299274, Figure 1

Biosynthetic pathway of tropane alkaloids. The abbreviations used for the names of enzymes are as follows: PMT, putrescine-N-methyltransferase; TR I, tropinone reductase I; TR II, tropinone reductase II; CYP80F1, littorine mutase; H6H, hyoscyamine 6β-hydroxylase. The dashed arrow indicates more than one enzymatic step.
